# N1-Acetyl-tabtoxinine-beta-lactam
KEGG compound C20921

[Properties]
* Formula: C9H14N2O5
* Exact mass: 230.0903
* Mol weight: 230.22

[Reactions]
* Acetyl-CoA + Tabtoxinine-beta-lactam <=> CoA + N1-Acetyl-tabtoxinine-beta-lactam (R10893, EC 2.3.1.-)

[Pathways]
* Monobactam biosynthesis (map00261)
* Biosynthesis of secondary metabolites (map01110)

[Cross-references]
* PubChem: 254741384
* ChEBI: 172915
